35-Di-OH-MA-SibE-Proteins (cpd36167) in ModelSEED biochemistry

formula C22H33N4O11PR2S, charge 0; SMILES *[NH2+][C@@H](COP(=O)([O-])OCC(C)(C)[C@@H](O)C(=O)NCCC(=O)NCCSC(=O)c1cc(O)c(C)c(O)c1N)C(*)=O

Synonyms: O-[S-3,5-dihydroxy-4-methylanthranilyl]serine residue; a 3,5-dihydroxy-4-methyl-anthranilyl-[SibE aryl-carrier protein]

MetaCyc 35-Di-OH-MA-SibE-Proteins; ChEBI 131913

Formed in:
- NADH + O2 + H+ + 4-HMA-SibE-Proteins <=> H2O + NAD + 35-Di-OH-MA-SibE-Proteins (rxn45048, EC 1.14.13.223)
Consumed in:
- 35-Di-OH-MA-SibE-Proteins + (2S)-4-propylidenepyrrolidine-2-carboxy-[SibD non-ribosomal peptide synthase] <=> ACP + (2S)-1-(2-amino-3,5-dihydroxy-4-methylbenzoyl)-4-propylidenepyrrolidine-2-carboxy-[SibD non-ribosomal peptide synthase] (rxn57849)